Noncanonical Wnt/calcium pathway
The role of the Wnt signaling pathway in cancer stem cells: prospects for drug development. Yong-Mi Kim, et al. Res Rep Biochem. 2014;4:1-12. PMC4640466, F2

Noncanonical Wnt signaling.Notes: (A) Noncanonical Wnt/calcium pathway. Wnt ligand binding to frizzled receptors activates Dsh and trimeric G-proteins (Gα,β,γ), leading to the generation of IP3 (inositol 1,4,5-triphosphate) and DAG2 (diacylglycerol) by PLC (phospholipase C)-mediated conversion of PIP2 (phosphatidylinositol biphosphate) and triggering release of calcium ions (Ca2+). Subsequent calcium release activates CAMKII (calcium/calmodulin-dependent kinase II), TAK-1 (TGF-β activated kinase 1) and NLK (nemo-like kinase). Calcium release also activates PKC (protein kinase C) and Cdc42 (cell division control protein 42), and, thereafter, actin cytoskeleton is rearranged. In addition, calcium release results in activation of calmodulin, calcineurin, and NFAT (nuclear factor of activated T-cell), which is critical for control of tissue polarity. Arrows indicate activation, blunt ended lines indicate inhibition/blockade. (B) Noncanonical Wnt/PCP (planar cell polarity) pathway. Wnt ligand binding to frizzled receptors leads to activation of dishevelled (Dsh), triggering stimulation of GTPases RAC (Ras-related C3 botulinum toxin substrate), Profilin and RHOA (Ras homolog gene family member A) through activation of DAAM1 (dishevelled associated activator of morphogenesis 1). Subsequently, actin cytoskeleton is rearranged. In addition, Dsh activates RAC and finally activates JNK (c-Jun-N-terminal-kinase) and AP1, which has been implicated in cell migration.Abbreviations: RYK, receptor tyrosine kinase; ROR, receptor tyrosine kinase-like orphan receptor; ROCK, Rho-associated protein kinase; MAPKKK, mitogen-activated protein kinases; MAPKK, mitogen-activated protein kinases and AP1, activator protein 1.

Candidate Homo sapiens genes, from OCR of the figure and alias matching: ROR2, RYK, DAAM1, RHOA, CDC42, NLK
Candidate Mus musculus genes, from OCR of the figure and alias matching: pcp, Ror2, Ryk, Daam1, Rhoa, Cdc42, Nlk
